MNXR163843: reaction in the MetaNetX namespace

Reaction: Lipoyl-carrier protein E2 (MNXM1089645) + N(6)-[(R)-dihydrolipoyl]-5'-AMP (MNXM814747) = AMP (MNXM728294) + Enzyme N6-(lipoyl)lysine (MNXM741250)
Not balanced or not checked.
Compounds:
- Lipoyl-carrier protein E2 (MNXM1089645; keggC:C22158), H5N*, charge 0, SMILES [H]N([H])[*]([H])([H])[H]
- N(6)-[(R)-dihydrolipoyl]-5'-AMP (MNXM814747; chebi:192510), C18H27N5O8PS2, charge -1, SMILES NC1=NC=NC2=C1N=CN2[C@@H]1O[C@H](COP(=O)([O-])OC(=O)CCCC[C@@H](S)CCS)[C@@H](O)[C@H]1O
- AMP (MNXM728294; chebi:456215), C10H12N5O7P, charge -2, SMILES NC1=NC=NC2=C1N=CN2[C@@H]1O[C@H](COP(=O)([O-])[O-])[C@@H](O)[C@H]1O
- Enzyme N6-(lipoyl)lysine (MNXM741250; keggC:C15972), C8H14NOS2*, charge 0, SMILES [*]NC(=O)CCCC[C@@H]1CCSS1

The same reaction in each source database:
- KEGG R12435: Dihydrolipoyl-AMP + Lipoyl-carrier protein E2 <=> Enzyme N6-(lipoyl)lysine + AMP + 2 H+
